Organism: Colwellia psychrerythraea (strain 34H / ATCC BAA-681) (Vibrio psychroerythus)

Sub-pathway: L-tryptophan from chorismate
Step 2 of 5: Anthranilate phosphoribosyltransferase, gene trpD (CPS_3524), UniProt Q47YC2, EC 2.4.2.18
  N-(5-phospho-beta-D-ribosyl)anthranilate + diphosphate = 5-phospho-alpha-D-ribose 1-diphosphate + anthranilate [RHEA:11768]
  Cofactors: Mg(2+)
  Function: Catalyzes the transfer of the phosphoribosyl group of 5-phosphorylribose-1-pyrophosphate (PRPP) to anthranilate to yield N-(5'-phosphoribosyl)-anthranilate (PRA).
  Evidence for the pathway: by sequence model

Pathway: L-tryptophan biosynthesis (amino-acid biosynthesis) in Colwellia psychrerythraea (strain 34H / ATCC BAA-681) (Vibrio psychroerythus).
